Glycine N-acyltransferase (GLYAT, UniProt Q6IB77)

Organism: Homo sapiens
EC: 2.3.1.13; 2.3.1.71

Function:
Mitochondrial acyltransferase which transfers an acyl group to the N-terminus of glycine and glutamine, although much less efficiently. Can conjugate numerous substrates to form a variety of N-acylglycines, with a preference for benzoyl-CoA over phenylacetyl-CoA as acyl donors. Thereby detoxify xenobiotics, such as benzoic acid or salicylic acid, and endogenous organic acids, such as isovaleric acid.

Reactions catalysed:
Phenylacetyl-CoA + L-Glutamine => Phenylacetylglutamine + Coenzyme A